Regulon: IclR regulon
Species: Salmonella typhimurium LT2
Database: RegPrecise 3
Biological process: Glyoxylate bypass
Effector: Pyruvate; Glyoxylate
Regulator family: IclR
Regulator locus tag: STM4187
Regulog: IclR - Enterobacteriales
Regulator type: Transcription factor
Regulation mode: repressor
Size: 3 genes in 1 operons
Method: comparative genomics reconstruction; positions are relative to the first gene's start codon

Regulated operons:
Operon aceB-aceA-aceK
  Site: AAAATGGAAATTGTTTTTGATTTT at -125 (score 8.3)
  aceB (STM4183): malate synthase A
  aceA (STM4184): isocitrate lyase
  aceK (STM4185): bifunctional isocitrate dehydrogenase kinase/phosphatase protein
